Relations of Homo sapiens NDN in Comparative Toxicogenomics Database, through Pathway Commons
Gene-to-gene relations here were derived automatically, often by joining two papers through a shared chemical. They need not mean that one gene acts on the other.

NDN has its expression controlled by INS [PMID 28628672]; PPARA [PMID 19710929].
NDN is affected by 3-isobutyl-1-methyl-7H-xanthine [PMID 28628672]; 5-aza-2'-deoxycytidine [PMID 19559774, 21856257]; CGP 52608 [PMID 28238834]; Rosiglitazone [PMID 16505226]; acrylamide [PMID 32763439]; aflatoxin B1 [PMID 27153756]; aristolochic acid A [PMID 33212167]; benzo[a]pyrene [PMID 27901495]; bisphenol A [PMID 23590724, 28628672, 29275510, 31601247]; bisphenol F [PMID 28628672]; cadmium atom [PMID 31082282]; cyclosporin A [PMID 20106945, 27989131]; dexamethasone [PMID 28628672]; doxorubicin [PMID 29803840]; indometacin [PMID 28628672]; pirinixic acid [PMID 19710929]; sunitinib [PMID 31533062]; valproic acid [PMID 24849673, 29154799].
NDN is in a complex with RORA.